Exendin-1 (UniProt P0DJ94, HMDBP14610); also called Helospectin-1, VIP-like 1

Organism: Heloderma horridum horridum
Specific function: O-linked and free exendin-1 and exendin-1b have vasoactive intestinal peptide(VIP)/secretin-like biological activities. They interact with rat and human VIP receptors 1 (VIPR1) and 2 (VIPR2), with the highest affinity for the human VIPR2. They induce hypotension that is mediated by relaxation of cardiac smooth muscle.
Domains: Hormone_2 (PF00123)

Gene Ontology:
Biological process: regulation of blood pressure
Cellular component: extracellular region
Molecular function: hormone activity; toxin activity

References:
PMID 19837656, PMID 10880980, PMID 9928018, PMID 15003357